NFKB1
Type: protein
Organism: Homo sapiens
Identifier: P19838
Protein name: Nuclear factor NF-kappa-B p105 subunit

Curated causal relations that act on it:
- AKT2 (RAC-beta serine/threonine-protein kinase) up-regulates NFKB1 (indirect).
  Evidence (PMID 17604717; Homo sapiens): Several studies have demonstrated that akt signaling can activate the nf-kb transcription factor downstream of a variety of stimuli, such as tumor necrosis factor (tnfalfa)
- BCL3 (B-cell lymphoma 3 protein) up-regulates the activity of NFKB1 by binding.
  Evidence (PMID 21912613; Homo sapiens, corneal epithelial cell): In the present study, we report that regulation of CTCF by extracellular stress signals is dependent upon activations of an oxidative stress-regulated protein Bcl-3. We found that activated Bcl-3 was able to bind to the κB sites identified in the CTCF promoter region. Bcl-3 was activated by UV irradiation to interact with NF-κB p50 by forming a Bcl-3/p50 heterodimer complex. The Bcl-3/p50 complex suppressed CTCF promoter activity to down-regulate CTCF transcription.
- CASP8AP2 (CASP8-associated protein 2) up-regulates NFKB1 by binding; target in NfKb-p65/p50.
  Evidence (PMID 22075988; Homo sapiens): In addition, both cleavage products of c-flip turned out to be inducers of nf-kb activity by binding to the ikk complex.
- GSK3B (Glycogen synthase kinase-3 beta) stabilizes NFKB1 by phosphorylation at Ser907 (QAHSLPLsPASTRQQ), Ser903 (KTTSQAHsLPLSPAS).
  Evidence (PMID 12871932; Mus musculus, fibroblast): GSK-3 beta forms an in vivo complex with and specifically phosphorylates NF-kappa B1/p105 at Ser-903 and Ser-907 in vitro. GSK-3 beta has a dual effect on p105: it stabilizes p105 under resting conditions and primes p105 for degradation upon tumor necrosis factor (TNF)-alpha treatment. Indeed, constitutive processing of p105 to p50 occurs at a higher rate in cells lacking GSK-3 beta with respect to wild-type cells and can be reduced upon reintroduction of GSK-3 beta by transfection. S903A and S907A point mutations impair p105 proteolysis in response to TNF-α.
- PRKACA (cAMP-dependent protein kinase catalytic subunit alpha) up-regulates NFKB1 by phosphorylation at Ser337 (FVQLRRKsDLETSEP); target in NfKb-p65/p50.
  Evidence (PMID 17959673; Homo sapiens): In this study, we demonstrate that the phosphorylation of p50 and p65 by the catalytic subunit of protein kinase a (pkac) is essential for nf-kappab dna binding and transactivation activity. treatment with h89 and knockdown of pkac in cells led to the inhibition of phosphorylation at p50 ser(337) and p65 ser(276) and loss of dna binding by nf-kappab.
- PRKACA (cAMP-dependent protein kinase catalytic subunit alpha) stabilizes NFKB1 by phosphorylation at Ser937 (ETSFRKLsFTESLTS).
  Evidence (PMID 19531803): Ser940 of p105 was phosphorylated by PKA to a similar extent, whereas no phosphorylation of the same sequence occurred when Ser940 was substituted by Ala Mechanistically, phosphorylation of p105 at Ser940 by PKA appeared to attenuate the extent of IKK-dependent phosphorylation of p105 at Ser935, which could in turn influence the rate of activation of NF-kappaB
- TNFSF10 (Tumor necrosis factor ligand superfamily member 10) increases the expression of NFKB1 by post transcriptional regulation.
  Evidence (PMID 23647548; Homo sapiens, MDA-MB-231 cell): Treatment with TRAIL increased the NF-κB transcriptional activity by approximately twofold in MDA-MB-231 cells compared to the control.
- BCL10 (B-cell lymphoma/leukemia 10) increases the expression of NFKB1 by transcriptional regulation (indirect).
  Evidence (PMID 14695475; Homo sapiens): The adaptor protein Bcl10 promotes activation of NF-κB transcription factors through paracaspase- and UBC13-dependent ubiquitination of NEMO.
- MAP3K7 (Mitogen-activated protein kinase kinase kinase 7) increases the expression of NFKB1 by transcriptional regulation (indirect).
  Evidence (PMID 9480845; Homo sapiens, HeLa cell): These results suggest that tak1 induces nf-kappa b activation through a novel nik-independent signaling pathway.
- NOTCH1 (Neurogenic locus notch homolog protein 1) increases the expression of NFKB1 by transcriptional regulation (indirect).
  Evidence (PMID 11591772; Homo sapiens, B-lymphocyte): Nf-kappab activity is regulated by notch-1 via transcriptional control of nf-kappab.
- RBX1 (E3 ubiquitin-protein ligase RBX1) up-regulates NFKB1 by ubiquitination; acting in SCF-betaTRCP.
  Evidence (PMID 11295495; Homo sapiens): The scf-betatrcp complex is responsible for the ubiquitination of p100 and p105 following their phosphorylation by ikk.
- SCF-betaTRCP (complex: SKP1, CUL1, BTRC) up-regulates the activity of NFKB1 by ubiquitination.
  Evidence (PMID 11295495; Chlorocebus aethiops, COS cell): The scf-betatrcp complex is responsible for the ubiquitination of p100 and p105 following their phosphorylation by ikk.
- POMC (Pro-opiomelanocortin) down-regulates the activity of NFKB1 (indirect).
  Evidence (PMID 16274845; Homo sapiens, melanoma cell): Alpha-MSH is an anti-inflammatory peptide which signals by binding to the melanocortin-1 receptor (MC1R) and elevating cyclic AMP in several different cells and tissues. The carboxyl terminal peptides of alpha-MSH (KPV/GKPV) are the smallest minimal sequences that prevent inflammation, but it is not known if they operate via MC1R or cyclic AMP. Immobilized alpha-melanocyte stimulating hormone 10-13 (GKPV) inhibits tumor necrosis factor-alpha stimulated NF-kappaB activity.
- NFKBIA (NF-kappa-B inhibitor alpha) down-regulates the activity of NFKB1 by binding; target in NfKb-p65/p50.
  Evidence (PMID 1340770; Homo sapiens): Nf-kappa b is an inducible transcription factor comprised of a 50-kd (p50) and a 65-kd (p65) subunit. Induction of nf-kappa b activity, which is a critical event in many signal transduction pathways, involves release from a cytoplasmic inhibitory protein, i kappa b, followed by translocation of the active transcription factor complex into the nucleus. we demonstrate by in vitro and in vivo methods that the recently cloned i kappa b/mad-3 interacts with both the p50 and p65 subunits of nf-kappa b
- NFKBIE (NF-kappa-B inhibitor epsilon) down-regulates NFKB1 by binding; target in NfKb-p65/p50.
  Evidence (PMID 12835716; Homo sapiens, leukemia cell): Nf-kb is normally sequestered in the cell cytoplasm by binding to ikbx, ikbb, ikbe
- 2,5-dimethylcelecoxib (chemical) down-regulates the activity of NFKB1 by chemical inhibition.
  Evidence (PMID 21983014; Homo sapiens, HeLa cell): DMC inhibits EGR1 promoter activity by influencing NF-κB
- CHEK1 (Serine/threonine-protein kinase Chk1) down-regulates NFKB1 by phosphorylation at Ser328 (INITKPAsVFVQLRR).
  Evidence (PMID 22152481; Homo sapiens): Taken together, the above findings suggest that chk1 phosphorylates p50 at s329 and further, that this phosphorylation blocks p50 dna binding.
- CHUK (Inhibitor of nuclear factor kappa-B kinase subunit alpha) destabilizes NFKB1 by phosphorylation at Ser932 (CDSGVETsFRKLSFT), Ser927 (DSDSVCDsGVETSFR), Ser923 (DELRDSDsVCDSGVE), Thr931 (VCDSGVEtSFRKLSF); acting in IKK-complex; target in NfKb-p65/p50.
  Evidence (PMID 10469655; Homo sapiens, HeLa cell): All residues of p105 phosphorylated by ikka are c-terminal; the major phosphorylation region contains three serines (ser923; ser927;ser932) and two threonines (thr927 and thr391).
  Evidence (PMID 11297557; Mus musculus, NIH-3T3 cell): The i b kinase (ikk) complex rapidly phosphorylates nf- b1 p105 on serine 927 in the pest region romashkova et al. demonstrated that akt binds to and activates inhibitor of kappa b kinase-alfa (ikkalfa), which in turn phosphorylates and thereby promotes the degradation of the inhibitory cofactor of nf-kb, i-kb the scf-betatrcp complex is responsible for the ubiquitination of p100 and p105 following their phosphorylation by ikk.
- IKBKB (Inhibitor of nuclear factor kappa-B kinase subunit beta) destabilizes NFKB1 by phosphorylation at Ser923 (DELRDSDsVCDSGVE), Ser932 (CDSGVETsFRKLSFT), Ser927 (DSDSVCDsGVETSFR); target in NfKb-p65/p50.
  Evidence (PMID 10469655; Homo sapiens, fibrosarcoma cell): Ikkbeta phosphorylates p105 resulting in its degradation, which releases tpl2 resulting in activation of the pro-proliferative map kinase- pathway.
- IKBKB (Inhibitor of nuclear factor kappa-B kinase subunit beta) down-regulates the activity of NFKB1 by phosphorylation at Ser927 (DSDSVCDsGVETSFR), Ser932 (CDSGVETsFRKLSFT), Ser923 (DELRDSDsVCDSGVE); target in NfKb-p65/p50.
  Evidence (PMID 11158290; Homo sapiens, HEK-293 cell): Ikkbeta phosphorylates p105 resulting in its degradation, which releases tpl2 resulting in activation of the pro-proliferative map kinase- pathway.
- BTRC (F-box/WD repeat-containing protein 1A) destabilizes NFKB1 by polyubiquitination.
  Evidence (PMID 10835356; in vitro): Here we demonstrate that following IkappaB kinase (IkappaK)-mediated phosphorylation, the C-terminal domain of p105 (residues 918-934) serves as a recognition motif for the SCF(beta)(-TrCP) ubiquitin ligase.In vitro, SCF(beta)(-TrCP) specifically conjugates and promotes processing of phosphorylated p105.
- RNF123 (E3 ubiquitin-protein ligase RNF123) destabilizes NFKB1 by polyubiquitination.
  Evidence (PMID 25860612; Homo sapiens, HEK-293 cell): Here, we identify KPC1 as the Ub ligase (E3) that binds to the ankyrin repeats domain of p105, ubiquitinates it, and mediates its processing both under basal conditions and following signaling.
- BTF3 (Transcription factor BTF3) represses the expression of NFKB1 by transcriptional regulation (indirect).
  Evidence (PMID 17312387; Homo sapiens): In contrast, BTF3 silencing resulted in down-regulation of several cancer-associated genes, including EPHB2, ABL2, HPSE2 and ATM, and up-regulation of KRAG, RRAS2, NFkappa-B, MRVI1, MADCAM1 and others. In conclusion, BTF3 is overexpressed in PDAC, where it acts as a transcriptional regulator rather than a direct modulator of apoptosis.
- NR3C1 (Glucocorticoid receptor) represses the expression of NFKB1 by transcriptional regulation.
  Evidence (PMID 8639160; Homo sapiens): We have described how the receptor uses several means to achieve repression of the genes regulated by AP-1 and NF-KB proteins
- PPARGC1A (Peroxisome proliferator-activated receptor gamma coactivator 1-alpha) represses the expression of NFKB1 by transcriptional regulation (indirect); target in NfKb-p65/p50.
  Evidence (PMID 20404331; Mus musculus, skeletal muscle): In mouse muscles, overexpression of PGC-1beta (like PGC-1alpha) inhibited denervation atrophy, ubiquitin ligase induction, and transcription by NFkappaB
- PERP (p53 apoptosis effector related to PMP-22) down-regulates the quantity of NFKB1 by ubiquitination.
  Evidence (PMID 25860612; Homo sapiens): We identify KPC1 as the Ub ligase (E3) that binds to the ankyrin repeats domain of p105, ubiquitinates it, and mediates its processing both under basal conditions and following signaling